NDUFB10: pathway-derived functional interactions
Reactome functional interaction network. Organism: Homo sapiens.

NDUFB10 is acted on by [activation] COQ10A, COQ10B, DMAC1, DMAC2, LYRM2, NDUFAF8, PYURF.
NDUFB10 is functionally linked, without direction, to [same complex, shared input] ACAD9, COA1, ECSIT, MT-ND1, MT-ND2, MT-ND3, MT-ND4, MT-ND5, MT-ND6, NDUFA12, NDUFA9, NDUFAF1, NDUFAF2, NDUFAF3, NDUFAF4, NDUFAF5, NDUFAF6, NDUFAF7, NDUFB6, NDUFS1, NDUFS2, NDUFS3, NDUFS4, NDUFS5, NDUFS6, NDUFS7, NDUFS8, NDUFV1, NDUFV2, NDUFV3, TIMMDC1, TMEM126B, TMEM186.
NDUFB10 is functionally linked, without direction, to [same complex] NDUFA1, NDUFA10, NDUFA11, NDUFA13, NDUFA2, NDUFA3, NDUFA5, NDUFA6, NDUFA7, NDUFA8, NDUFAB1, NDUFB1, NDUFB11, NDUFB2, NDUFB3, NDUFB4, NDUFB5, NDUFB7, NDUFB8, NDUFB9, NDUFC1, NDUFC2.